Participants:
- inosine (outside): CHEBI:17596; formula C10H12N4O5, charge 0; SMILES OC[C@H]1O[C@@H](n2cnc3c(O)ncnc32)[C@H](O)[C@@H]1O
- 2 x Na(+) [sodium(1+)] (outside): CHEBI:29101; formula Na, charge 1; SMILES [Na+]
- inosine (inside): CHEBI:17596; formula C10H12N4O5, charge 0; SMILES OC[C@H]1O[C@@H](n2cnc3c(O)ncnc32)[C@H](O)[C@@H]1O
- 2 x Na(+) [sodium(1+)] (inside): CHEBI:29101; formula Na, charge 1; SMILES [Na+]
Reaction SMILES (left to right): OC[C@H]1O[C@@H](N2C=NC3=C(O)N=CN=C32)[C@H](O)[C@@H]1O.[Na+].[Na+]>>OC[C@H]1O[C@@H](N2C=NC3=C(O)N=CN=C32)[C@H](O)[C@@H]1O.[Na+].[Na+]
Status: approved, transport across a membrane, chemically balanced.

Enzymes curated in Swiss-Prot (4 proteins, 4 organisms):
- Homo sapiens (Human): SLC28A3, Solute carrier family 28 member 3 (Q9HAS3; experimental; PMID:11032837)
- Mus musculus (Mouse): Slc28a3, Solute carrier family 28 member 3 (Q9ERH8; experimental; PMID:11032837)
- Eptatretus stoutii (Pacific hagfish): SLC28A3, Solute carrier family 28 member 3 (Q9UA35; by similarity)
- Rattus norvegicus (Rat): Slc28a3, Solute carrier family 28 member 3 (Q8VIH3; by similarity)

Literature: PMID:11032837

These participants make up RHEA:69919: inosine(out) + 2 Na(+)(out) = inosine(in) + 2 Na(+)(in)
